gamma-Tocopherol (cpd01631) in ModelSEED biochemistry

formula C28H48O2, charge 0, mass 416.0; SMILES Cc1c(O)cc2c(c1C)O[C@](C)(CCC[C@H](C)CCC[C@H](C)CCCC(C)C)CC2; InChIKey QUEDXNHFTDJVIY-DQCZWYHMSA-N

Synonyms: (+)-gamma-tocopherol; (2R)-2,7,8-trimethyl-2-[(4R,8R)-4,8,12-trimethyltridecyl]-3,4-dihydro-2H-1-benzopyran-6-ol; (2R)-2,7,8-trimethyl-2-[(4R,8R)-4,8,12-trimethyltridecyl]-3,4-dihydro-2H-chromen-6-ol; (2R)-3,4-dihydro-2,7,8-trimethyl-2-[(4R,8R)-4,8,12-trimethyltridecyl]-2H-1-benzopyran-6-ol; (2R,4'R,8'R)-gamma-tocopherol; (R,R,R)-gamma-tocopherol; 7,8-dimethyltocol; D-gamma-tocopherol

KEGG C02483; MetaCyc GAMA-TOCOPHEROL; ChEBI 18185; BiGG gtocophe

Formed in:
- 2,3-Dimethyl-5-phytylquinol => gamma-Tocopherol (rxn07333, EC 5.5.1.24)
- 2,3-dimethyl-6-phytyl-1,4-benzoquinone <=> gamma-Tocopherol (rxn33538)
- Pyruvate + 2 H+ + 2,3-Dimethyl-5-phytylquinol => L-Lactate + gamma-Tocopherol (rxn38896)
Consumed in:
- S-Adenosyl-L-methionine + gamma-Tocopherol <=> S-Adenosyl-homocysteine + H+ + Vitamin E (rxn05004, EC 2.1.1.95)
- NADPH + gamma-Tocopherol <=> NADP + H+ + 2,3-Dimethyl-5-phytylquinol (rxn36846, EC 1.6.5.2)
- NADH + gamma-Tocopherol <=> NAD + H+ + 2,3-Dimethyl-5-phytylquinol (rxn36847, EC 1.6.5.2)
- S-Dihydroorotate + gamma-Tocopherol <=> 2 H+ + Orotate + 2,3-Dimethyl-5-phytylquinol (rxn38873, EC 1.3.5.2)
- NADPH + O2 + H+ + gamma-Tocopherol => H2O + NADP + 13-hydroxy-gamma-tocopherol (rxn52026)